Organism: Pseudomonas fluorescens

Member: Naphthalene 1,2-dioxygenase system, ferredoxin component, gene ndoA, UniProt O07823
  Cofactors: [2Fe-2S] cluster
  Function: Component of the naphthalene dioxygenase (NDO) multicomponent enzyme system which catalyzes the incorporation of both atoms of molecular oxygen into naphthalene to form cis-(1R,2S)-dihydroxy-1,2-dihydronaphthalene. Functions as an intermediate electron transfer protein via a specific interaction with iron sulfur protein components (ISP) (NdoB and NdoC).
  Evidence for the pathway: by similarity
Member: Naphthalene 1,2-dioxygenase system, large oxygenase component, gene ndoB, UniProt O07824, EC 1.14.12.12
  naphthalene + NADH + O2 + H(+) = (1R,2S)-1,2-dihydronaphthalene-1,2-diol + NAD(+) [RHEA:19173]
  Cofactors: [2Fe-2S] cluster, Fe(2+)
  Evidence for the pathway: by similarity
Member: Naphthalene 1,2-dioxygenase system, small oxygenase component, gene ndoC, UniProt O07825
  Function: Component of the naphthalene dioxygenase (NDO) multicomponent enzyme system which catalyzes the incorporation of both atoms of molecular oxygen into naphthalene to form cis-(1R,2S)-dihydroxy-1,2-dihydronaphthalene. The beta subunit seems to have a structural role in the holoenzyme.
  Evidence for the pathway: by similarity

Pathway: naphthalene degradation (aromatic compound metabolism) in Pseudomonas fluorescens.
